Pathway figure: 2-Hydroxyglutarate in onco-pathway: a metabolic driver of proto-oncogene activation
Paper: 2-Hydroxyglutarate in onco-pathway: a metabolic driver of proto-oncogene activation. Masthan Thamim, et al. Front Oncol. 2026 Apr 30;16(NA). PMC13171342, F5
Text mining of the figure suggests these Homo sapiens genes: LDHA, PHGDH, PSPH, SHMT1, MAL, SLC25A12, SLC25A11, SLC25A13, GOT2, L2HGDH, MDH2, SLC25A1, IDH2, GAD2, D2HGDH, MDH1

Caption: Mechanistic route of the wild-type and acidic, hypoxic-mediated MDH1/2, and LDHA reaction pathway
